((5Z)5-(1,3-benzodioxol-5-yl)methylene-2-phenylamino-3,5-dihydro-4H-imidazol-4-one)
Rattus norvegicus, Comparative Toxicogenomics Database, MeSH C578491

((5Z)5-(1,3-benzodioxol-5-yl)methylene-2-phenylamino-3,5-dihydro-4H-imidazol-4-one) results in decreased activity of protein:
- Dyrk1a (PMID 21615147)
